non-specific ion/solute (cpd43919) in ModelSEED biochemistry

MetaCyc Unspecified-Ion-Or-Solute

Formed in:
- non-specific ion/solute [inside] <=> non-specific ion/solute [outside] (rxn58651)